Reaction: a methyl-branched lipid (MNXM166797) + 2 a reduced ferredoxin [iron-sulfur] cluster (MNXM169) + O2 (MNXM735438) = an omega-hydroxy-methyl-branched lipid (MNXM167064) + 2 an oxidized ferredoxin [iron-sulfur] cluster (MNXM178) + H2O (WATER)
Not balanced or not checked.

The same reaction in each source database:
- MetaCyc: a methyl-branched lipid + 2 a reduced ferredoxin [iron-sulfur] cluster + dioxygen + 2 H+ => an omega-hydroxy-methyl-branched lipid + H2O + 2 an oxidized ferredoxin [iron-sulfur] cluster

Names: methyl-branched lipid omega-hydroxylase
EC numbers: 1.14.15.14 (methyl-branched lipid omega-hydroxylase)
Source identifiers: MetaCyc RXN-16852
MetaNetX MNXR120438
